ARL5A
Organism: Homo sapiens
Identifier: Q9Y689
Protein name: ADP-ribosylation factor-like protein 5A

Regulation collected from pathway and interaction resources:
- MYC (Myc proto-oncogene protein) activates ARL5A [SPIKE; PMID 17093053]
- Signalling regulators without a cited paper, each acts on ARL5A: TGFBR1 [PhosphoPoint]
- hsa-miR-202-3p targets the mRNA of ARL5A [miRTarBase; PMID 24327274]
- Binding partners, no direction known: CBX5 [HPRD, Lit-BM-17; PMID 12414990]

Intercellular roles and location: intracellular